glutathione redox reactions I

Organism: Homo sapiens
Source: HumanCyc (Pathway Commons 12) PWY-4081

Steps in order, forming a cycle whose starting point here is arbitrary:

1. glutathione disulfide + NADPH + H+ → 2 glutathione + NADP+
The maximum velocity was 250 units/mg protein (PMID 9277).
Inputs: NADPH + glutathione disulfide + H+
Outputs: NADP+ + 2 glutathione
Location: cytosol
Enzyme or catalyst: GR (GSR) [mitochondrion] | GR with cofactor FAD (EC 1.8.1.7)
Where:
  GR = complex of 2 GR (GSR)
References, PMID: 923580, 4448168
Next: step 2, step 3

2. hydrogen peroxide + 2 glutathione → glutathione disulfide + 2 H2O
GPX-3 is a glycoprotein consistent with an extracellular function. It is distinct from GPX-1. The cDNA of GPX-3 has been sequenced for many species, including human, rat, mouse and bovine. These studies predict subunit molecular weights of approximately 23-25 kDa with between 40 and 50% homology with human GPX-1 (PMID 3619451). The mRNA for GPX-3 is found predominantly in kidney, in particular the epithelial cells of the proximal tubules. A number of other cell types have been proposed to produce GPX-3 based on the presence of mRNA or immunological identification of the protein. These include heart, placenta, lung, gastrointestinal cells and thyroid. In addition, the presence of GPX-3 in milk suggests its synthesis within mammary cells. Since GPX-3 requires millimolar concentrations of glutathione for activity, there have been questions as to whether it could function as a peroxidase in plasma (glutathione concentrations of ~0.5 mM. However, thioredoxin reductase, the thioredoxin system or glutoredoxin, can also act as electron donors for human GPX-3 at concentrations which are relevant to plasma (PMID 7961915). This increases the potential of the enzyme to act as an extracellular antioxidant.
Mills first described GPX activity in 1957 (PMID 13491573), and predicted it to be responsible for the protection of red blood cells against haemolysis by oxidation. The enzyme, now called GPX-1, was originally called glutathione peroxidase, and also classical GPX, cytosolic or cellular GPX. GPX-1 can metabolize hydrogen peroxide and a range of organic peroxides, including cholesterol and long-chain fatty acid peroxides. However, unless accompanied by phospholipase A2 activity to release the fatty acids, GPX-1 cannot metabolize fatty acid hydroperoxides in phospholipids (PMID 6413205). GPX-1 can interact with a wide range of organic hydroperoxides as well as hydrogen peroxide. Despite this range of peroxide substrates, it is very specific for glutathione as reducing substrate.
A second form of GPX which occurs in the cytosol and is tetrameric has been called gastrointestinal or GPXG1. This protein is now called GPX-2 and has approximately 65% amino acid sequence identity and 60% nucleotide sequence identity with GPX-1 (PMID 8428933). Both GPX-1 and GPX-2 have similar substrate specificity in that they reduce hydrogen peroxide or fatty acid hydroperoxides rapidly but not phospholipid hydroperoxides. In the rat, GPX-2 messenger RNA (mRNA) is found mainly in the gastrointestinal tract; however, in humans the mRNA can be found in liver and large intestine but not in other organs (PMID 8428933).
Inputs: hydrogen peroxide + 2 glutathione
Outputs: glutathione disulfide + 2 H2O
Location: cytosol
Enzyme or catalyst: GPx-3 (GPX3) [extracellular region] | GPx-3 with cofactor selenide, selenocysteine; inhibited by Hg2+; inhibited by Zn2+; inhibited by Cu2+ | GPx-1; activated by Se0 | GPx-6 (GPX6) | EGLP (GPX5) [extracellular region] | GPx-1 (GPX1) | Probable glutathione peroxidase 8 (GPX8) | CL683 (GPX7) | glutathione peroxidase (HS17068-MONOMER) | GPRP (GPX2) [cytoplasm] | GPRP (EC 1.11.1.9)
Where:
  GPx-3 = complex of 4 GPx-3 (GPX3)
  Hg2+ = mercury(2+)
  GPx-1 = complex of 4 GPx-1 (GPX1)
  GPRP = complex of 4 GPRP (GPX2)
References, PMID: 3619451, 3668526, 8204670, 5549561, 8428933
Next: step 1

3. a lipid hydroperoxide + 2 glutathione → a lipid + glutathione disulfide + 2 H2O
GPX-4, or phospholipid hydroperoxide, is the fourth selenium-containing GPX which has been characterized. Unlike GPX-1, GPX-2 and GPX-3, which are homotetramers, GPX-4 is a monomer. In addition, unlike the other forms, it can react with phospholipid hydroperoxide as substrate. GPX-4 was first purified in 1982 by Ursini et al and described as a 'peroxidation-inhibiting protein' (PMID 7476373). It was not until 1985 that this protein was confirmed to contain selenium (PMID 3978121). In addition to phospholipid hydroperoxides, GPX-4 can use hydrogen peroxide as substrate as well as a wide range of other lipid hydroperoxides. The fact that GPX-4 (in contrast to GPX-1 and GPX-2) can use a wide range of reducing substrates in addition to glutathione has prompted some authors to argued that GPX-4 is not a true 'glutathione' peroxidase. However, the presence of selenocyteine, and several other conserved residues, make GPX-4 clearly a member of the GPX family.
Inputs: a lipid hydroperoxide + 2 glutathione
Outputs: glutathione disulfide + 2 H2O + a lipid
Location: cytosol
Enzyme or catalyst: GPx-6 (GPX6) | GPX-4 (GPX4) [mitochondrion] | glutathione peroxidase (HS17068-MONOMER) | Probable glutathione peroxidase 8 (GPX8) | CL683 (GPX7) (EC 1.11.1.12)
Where:
  a lipid hydroperoxide = lipid hydroperoxide
  a lipid = lipid
References, PMID: 7476373
Next: step 1

Genes (10): GPX1, GPX2, GPX3, GPX4, GPX5, GPX6, GPX7, GPX8, GSR, HS17068-MONOMER